Thyroxine (part 1 of 2)
Homo sapiens, Comparative Toxicogenomics Database, MeSH D013974

Thyroxine results in increased expression of mRNA:
- CCND1, IL1B, CD274, TGFB1 (PMID 31336132)
- THRA, THRB (PMID 23112079)
- CD274 (PMID 29960019)

Thyroxine binds to protein:
- THRA, THRB (PMID 23402801)
- ALB (PMID 20039755)
- RXRA (PMID 31566444)
- SERPINA7 (PMID 16478101)
- TTR (PMID 10631123)

Thyroxine results in increased expression of protein:
- CD274 (PMID 29960019)
- CD274 (PMID 31883986)
- SIRT1 (PMID 18204789)

Thyroxine results in increased phosphorylation of protein:
- MAPK1, MAPK3, STAT3 (PMID 31336132)

Thyroxine results in decreased expression of mRNA:
- BAD, PTGS2 (PMID 31883986)

Thyroxine results in increased activity of protein:
- NR1I2 (PMID 25455453)
- THRB (PMID 18584933)

Thyroxine results in decreased activity of protein:
- CYP2C8 (PMID 15601807)

Interactions in context:
- 2,2',4,5'-tetrabromodiphenyl ether metabolite inhibits the reaction [Thyroxine binds to ALB protein] (PMID 29283575)
- Flame Retardants analog inhibits the reaction [Thyroxine binds to ALB protein] (PMID 29283575)
- [nano-diamino-tetrac co-treated with Resveratrol] inhibits the reaction [Thyroxine results in decreased expression of BAD mRNA] (PMID 31883986)
- Resveratrol inhibits the reaction [Thyroxine results in decreased expression of BAD mRNA] (PMID 31883986)
- Thyroxine inhibits the reaction [Resveratrol results in increased expression of BAD mRNA] (PMID 31336132)
- nano-diamino-tetrac inhibits the reaction [Thyroxine results in increased expression of CCND1 mRNA] (PMID 31883986)
- [Resveratrol co-treated with nano-diamino-tetrac] inhibits the reaction [Thyroxine results in increased expression of CCND1 mRNA] (PMID 31883986)
- Resveratrol inhibits the reaction [Thyroxine results in increased expression of CCND1 mRNA] (PMID 31336132, 31883986)
- nano-diamino-tetrac inhibits the reaction [Thyroxine results in increased expression of CD274 mRNA] (PMID 29960019)
- nano-diamino-tetrac inhibits the reaction [Thyroxine results in increased expression of CD274 protein] (PMID 29960019)
- [acetyl methyl tetramethyl tetralin co-treated with Biotin co-treated with Pantothenic Acid co-treated with Dexamethasone co-treated with INS1 protein co-treated with 1-Methyl-3-isobutylxanthine co-treated with Thyroxine co-treated with TF protein] results in decreased expression of CIDEA mRNA (PMID 34323617)
- [acetyl methyl tetramethyl tetralin co-treated with Biotin co-treated with Pantothenic Acid co-treated with Dexamethasone co-treated with INS1 protein co-treated with 1-Methyl-3-isobutylxanthine co-treated with Thyroxine co-treated with TF protein] results in increased expression of CIDEC mRNA (PMID 34323617)
- [quinoxyfen co-treated with Biotin co-treated with Pantothenic Acid co-treated with Dexamethasone co-treated with INS1 protein co-treated with 1-Methyl-3-isobutylxanthine co-treated with Thyroxine co-treated with TF protein] results in increased expression of CIDEC mRNA (PMID 34323617)
- [Thyroxine results in increased activity of NR1I2 protein] which results in increased expression of CYP3A4 mRNA (PMID 25455453)
- DIO1 gene SNP affects the abundance of Thyroxine (PMID 17105838)
- DIO1 protein results in increased metabolism of Thyroxine (PMID 21565810)
- [DIO1 protein results in increased metabolism of Thyroxine] which results in increased abundance of Triiodothyronine (PMID 21565810)
- Iodoacetates inhibits the reaction [[DIO1 protein results in increased metabolism of Thyroxine] which results in increased abundance of Triiodothyronine] (PMID 21565810)
- 2,2',4,4',5-brominated diphenyl ether inhibits the reaction [[DIO2 protein results in increased metabolism of Thyroxine] which results in increased chemical synthesis of Triiodothyronine] (PMID 26004626)
- 2,2',4,4',5-brominated diphenyl ether metabolite inhibits the reaction [[DIO2 protein results in increased metabolism of Thyroxine] which results in increased chemical synthesis of Triiodothyronine] (PMID 26004626)
- 2,2',4,4'-tetrabromodiphenyl ether metabolite inhibits the reaction [[DIO2 protein results in increased metabolism of Thyroxine] which results in increased chemical synthesis of Triiodothyronine] (PMID 26004626)
- [Aurothioglucose results in decreased activity of DIO2 protein] which affects the metabolism of Thyroxine (PMID 25962824)
- benzyloxycarbonylleucyl-leucyl-leucine aldehyde inhibits the reaction [Thyroxine results in decreased activity of DIO2 protein] (PMID 11425850)
- DIO2 protein mutant form affects the metabolism of Thyroxine (PMID 11108274)
- DIO2 protein results in increased metabolism of Thyroxine (PMID 11108274, 11425850, 16728495)
- [DIO2 protein results in increased metabolism of Thyroxine] which results in increased chemical synthesis of Triiodothyronine (PMID 26004626)
- lactacystin inhibits the reaction [Thyroxine results in decreased activity of DIO2 protein] (PMID 11425850)
- Thyroxine results in decreased expression of and results in decreased activity of DIO2 protein (PMID 11425850)
- [xanthohumol results in decreased activity of DIO2 protein] which affects the metabolism of Thyroxine (PMID 25962824)
- GH1 protein results in decreased abundance of Thyroxine (PMID 17311540, 17324600)
- NSC 74859 inhibits the reaction [Thyroxine results in increased expression of IL1B mRNA] (PMID 31336132)
- [acetyl methyl tetramethyl tetralin co-treated with Biotin co-treated with Pantothenic Acid co-treated with Dexamethasone co-treated with INS1 protein co-treated with 1-Methyl-3-isobutylxanthine co-treated with Thyroxine co-treated with TF protein] results in decreased expression of SDHA protein (PMID 34323617)
- [quinoxyfen co-treated with Biotin co-treated with Pantothenic Acid co-treated with Dexamethasone co-treated with INS1 protein co-treated with 1-Methyl-3-isobutylxanthine co-treated with Thyroxine co-treated with TF protein] results in decreased expression of SDHA protein (PMID 34323617)
- ITGB3 inhibits the reaction [bisphenol A inhibits the reaction [Thyroxine inhibits the reaction [NCOR1 protein binds to and results in decreased activity of THRB protein]]] (PMID 22227104)
- ITGB3 inhibits the reaction [bisphenol A inhibits the reaction [Thyroxine inhibits the reaction [NCOR2 protein binds to and results in decreased activity of THRB protein]]] (PMID 22227104)
- NSC 74859 inhibits the reaction [Thyroxine results in increased phosphorylation of MAPK1 protein] (PMID 31336132)
- NSC 74859 inhibits the reaction [Thyroxine results in increased phosphorylation of MAPK3 protein] (PMID 31336132)
- Thyroxine promotes the reaction [THRA protein binds to NCOA2 protein] (PMID 31566444)
- Thyroxine promotes the reaction [THRB protein binds to NCOA2 protein] (PMID 31566444)
- 2-(2-amino-3-methoxyphenyl)-4H-1-benzopyran-4-one inhibits the reaction [Thyroxine inhibits the reaction [THRB protein binds to NCOR1 protein]] (PMID 22227104)
- AG 1879 inhibits the reaction [Thyroxine inhibits the reaction [THRB protein binds to NCOR1 protein]] (PMID 22227104)
- bisphenol A inhibits the reaction [Thyroxine inhibits the reaction [NCOR1 protein binds to and results in decreased activity of THRB protein]] (PMID 22227104)
- bisphenol A inhibits the reaction [Thyroxine inhibits the reaction [THRB protein binds to NCOR1 protein]] (PMID 22227104)
- SRC inhibits the reaction [bisphenol A inhibits the reaction [Thyroxine inhibits the reaction [NCOR1 protein binds to and results in decreased activity of THRB protein]]] (PMID 22227104)
- tetraiodothyroacetic acid inhibits the reaction [Thyroxine inhibits the reaction [THRB protein binds to NCOR1 protein]] (PMID 22227104)
- Thyroxine inhibits the reaction [NCOR1 protein binds to and results in decreased activity of THRB protein] (PMID 22227104)
- Thyroxine inhibits the reaction [THRB protein binds to NCOR1 protein] (PMID 22227104)
- 2-(2-amino-3-methoxyphenyl)-4H-1-benzopyran-4-one inhibits the reaction [Thyroxine inhibits the reaction [THRB protein binds to NCOR2 protein]] (PMID 22227104)
- AG 1879 inhibits the reaction [Thyroxine inhibits the reaction [THRB protein binds to NCOR2 protein]] (PMID 22227104)
- bisphenol A inhibits the reaction [Thyroxine inhibits the reaction [THRB protein binds to NCOR2 protein]] (PMID 22227104)
- SRC inhibits the reaction [bisphenol A inhibits the reaction [Thyroxine inhibits the reaction [NCOR2 protein binds to and results in decreased activity of THRB protein]]] (PMID 22227104)
- tetraiodothyroacetic acid inhibits the reaction [Thyroxine inhibits the reaction [THRB protein binds to NCOR2 protein]] (PMID 22227104)
- Thyroxine inhibits the reaction [THRB protein binds to NCOR2 protein] (PMID 22227104)
- nano-diamino-tetrac inhibits the reaction [Thyroxine results in increased expression of PDL1 mRNA] (PMID 31883986)
- NSC 74859 inhibits the reaction [Thyroxine results in increased expression of PDL1 protein] (PMID 31883986)
- [Resveratrol co-treated with nano-diamino-tetrac] inhibits the reaction [Thyroxine results in increased expression of PDL1 mRNA] (PMID 31883986)
- Resveratrol inhibits the reaction [Thyroxine results in increased expression of PDL1 mRNA] (PMID 31336132, 31883986)
- Resveratrol inhibits the reaction [Thyroxine results in increased expression of PDL1 protein] (PMID 31883986)
- nano-diamino-tetrac promotes the reaction [Thyroxine results in decreased expression of PTGS2 mRNA] (PMID 31883986)
- [Resveratrol co-treated with nano-diamino-tetrac] promotes the reaction [Thyroxine results in decreased expression of PTGS2 mRNA] (PMID 31883986)
- Resveratrol inhibits the reaction [Thyroxine results in decreased expression of PTGS2 mRNA] (PMID 31883986)
- Thyroxine inhibits the reaction [Resveratrol affects the localization of PTGS2 protein] (PMID 17984113, 31336132)
- Thyroxine inhibits the reaction [Resveratrol results in increased expression of PTGS2 mRNA] (PMID 31336132)
- RAP1A protein promotes the reaction [mono-(2-ethylhexyl)phthalate results in decreased expression of Thyroxine] (PMID 38522500)
- 3,5-dichlorobiphenyl metabolite inhibits the reaction [Thyroxine binds to SERPINA7 protein] (PMID 16478101)
- bisphenol A inhibits the reaction [Thyroxine binds to SERPINA7 protein] (PMID 16478101)
- tetrabromobisphenol A inhibits the reaction [Thyroxine binds to SERPINA7 protein] (PMID 16478101)
- tetrachlorodian inhibits the reaction [Thyroxine binds to SERPINA7 protein] (PMID 16478101)
- bisphenol AF inhibits the reaction [SLC22A11 protein results in increased uptake of Thyroxine] (PMID 38761188)
- bisphenol F inhibits the reaction [SLC22A11 protein results in increased uptake of Thyroxine] (PMID 38761188)
- Diclofenac inhibits the reaction [SLC22A11 protein results in increased uptake of Thyroxine] (PMID 38761188)
- Indocyanine Green inhibits the reaction [SLC22A11 protein results in increased uptake of Thyroxine] (PMID 38761188)
- lesinurad inhibits the reaction [SLC22A11 protein results in increased uptake of Thyroxine] (PMID 38761188)
- Pentachlorophenol inhibits the reaction [SLC22A11 protein results in increased uptake of Thyroxine] (PMID 38761188)
- perfluorooctane sulfonic acid inhibits the reaction [SLC22A11 protein results in increased uptake of Thyroxine] (PMID 38761188)
- perfluorooctanoic acid inhibits the reaction [SLC22A11 protein results in increased uptake of Thyroxine] (PMID 38761188)
- Probenecid inhibits the reaction [SLC22A11 protein results in increased uptake of Thyroxine] (PMID 38761188)
- Quercetin inhibits the reaction [SLC22A11 protein results in increased uptake of Thyroxine] (PMID 38761188)
- Rifampin inhibits the reaction [SLC22A11 protein results in increased uptake of Thyroxine] (PMID 38761188)
- SLC22A11 protein results in increased uptake of Thyroxine (PMID 38761188)
- Sulfobromophthalein inhibits the reaction [SLC22A11 protein results in increased uptake of Thyroxine] (PMID 38761188)
- tetrabromobisphenol A inhibits the reaction [SLC22A11 protein results in increased uptake of Thyroxine] (PMID 38761188)
- Triclosan inhibits the reaction [SLC22A11 protein results in increased uptake of Thyroxine] (PMID 38761188)
- Verapamil inhibits the reaction [SLC22A11 protein results in increased uptake of Thyroxine] (PMID 38761188)
- NSC 74859 inhibits the reaction [Thyroxine results in increased phosphorylation of STAT3 protein] (PMID 31336132)
- SULT1A1 gene polymorphism affects the sulfation of Thyroxine (PMID 11739018)
- SULT1A1 protein results in increased sulfation of Thyroxine (PMID 11739018)
- Thyroxine inhibits the reaction [SULT1A1 protein results in increased sulfation of 4-nitrophenol] (PMID 15531517)
- Thyroxine inhibits the reaction [SULT1A3 protein results in increased sulfation of Dopamine] (PMID 15531517)
- SULT4A1 protein results in increased metabolism of Thyroxine (PMID 12039030)
- NSC 74859 inhibits the reaction [Thyroxine results in increased expression of TGFB1 mRNA] (PMID 31336132)
- Resveratrol inhibits the reaction [Thyroxine results in increased expression of TGFB1 mRNA] (PMID 31336132)
- Thyroxine inhibits the reaction [Triiodothyronine binds to THRB protein] (PMID 29409039)
- 2,2',3,3',4,4',5-heptachlorobiphenyl inhibits the reaction [Thyroxine binds to TTR protein] (PMID 21357386)
- 2,2',3',4,4',5-hexachlorobiphenyl inhibits the reaction [Thyroxine binds to TTR protein] (PMID 21357386)
- 2,2',4,4'-tetrabromodiphenyl ether analog inhibits the reaction [Thyroxine binds to TTR protein] (PMID 16601080)
- 2,2',4,4'-tetrabromodiphenyl ether inhibits the reaction [Thyroxine binds to TTR protein] (PMID 16601080)
- 2,2',4,5'-tetrabromodiphenyl ether metabolite inhibits the reaction [Thyroxine binds to TTR protein] (PMID 29283575)
- 2,4,5,2',4',5'-hexachlorobiphenyl inhibits the reaction [Thyroxine binds to TTR protein] (PMID 21357386)
- 3,5-dichlorobiphenyl metabolite inhibits the reaction [Thyroxine binds to TTR protein] (PMID 16478101)
- 4-nonylphenol inhibits the reaction [Thyroxine binds to TTR protein] (PMID 31077750)
- ammonium 2,3,3,3-tetrafluoro-2-(heptafluoropropoxy)-propanoate inhibits the reaction [Thyroxine binds to TTR protein] (PMID 39365753)
- bisphenol A inhibits the reaction [Thyroxine binds to TTR protein] (PMID 16478101, 31077750)
- bitertanol inhibits the reaction [Thyroxine binds to TTR protein] (PMID 39365753)
- Diethylstilbestrol inhibits the reaction [Thyroxine binds to TTR protein] (PMID 31077750)
- difenoconazole inhibits the reaction [Thyroxine binds to TTR protein] (PMID 39365753)
- Flame Retardants analog inhibits the reaction [Thyroxine binds to TTR protein] (PMID 29283575)
- Flame Retardants inhibits the reaction [Thyroxine binds to TTR protein] (PMID 18161906)
- Halogenated Diphenyl Ethers analog inhibits the reaction [Thyroxine binds to TTR protein] (PMID 16601080)
- PCB 180 inhibits the reaction [Thyroxine binds to TTR protein] (PMID 21357386)
- pentabromophenol inhibits the reaction [Thyroxine binds to TTR protein] (PMID 31077750)
- Pentachlorophenol inhibits the reaction [Thyroxine binds to TTR protein] (PMID 31077750)
- perfluorobutanesulfonic acid affects the reaction [Thyroxine binds to TTR protein] (PMID 27528273)
- perfluorobutanesulfonic acid inhibits the reaction [Thyroxine binds to TTR protein] (PMID 39365753)
- perfluorobutyric acid affects the reaction [Thyroxine binds to TTR protein] (PMID 27528273)
- perfluorodecanoic acid affects the reaction [Thyroxine binds to TTR protein] (PMID 27528273)
- perfluorododecanoic acid affects the reaction [Thyroxine binds to TTR protein] (PMID 27528273)
- perfluorohexanesulfonic acid inhibits the reaction [Thyroxine binds to TTR protein] (PMID 39365753)
- perfluorohexanoic acid affects the reaction [Thyroxine binds to TTR protein] (PMID 27528273)
- perfluorohexanoic acid inhibits the reaction [Thyroxine binds to TTR protein] (PMID 39365753)
- perfluoro-n-heptanoic acid affects the reaction [Thyroxine binds to TTR protein] (PMID 27528273)
- perfluoro-n-nonanoic acid affects the reaction [Thyroxine binds to TTR protein] (PMID 27528273)
- perfluorooctane sulfonic acid affects the reaction [Thyroxine binds to TTR protein] (PMID 27528273)
- perfluorooctane sulfonic acid inhibits the reaction [Thyroxine binds to TTR protein] (PMID 31077750, 39365753)
- perfluorooctanoic acid affects the reaction [Thyroxine binds to TTR protein] (PMID 27528273)
- perfluorooctanoic acid inhibits the reaction [Thyroxine binds to TTR protein] (PMID 31077750, 39365753)
- perfluoroundecanoic acid affects the reaction [Thyroxine binds to TTR protein] (PMID 27528273)
- Polychlorinated Biphenyls analog inhibits the reaction [Thyroxine binds to TTR protein] (PMID 10631123)
- T-2 Toxin inhibits the reaction [Thyroxine binds to TTR protein] (PMID 31077750)
- tetrabromobisphenol A inhibits the reaction [Thyroxine binds to TTR protein] (PMID 16478101, 16601080, 31077750)
- tetrachlorodian inhibits the reaction [Thyroxine binds to TTR protein] (PMID 16478101, 31077750)
- Thyroxine inhibits the reaction [1-anilino-8-naphthalenesulfonate binds to TTR protein] (PMID 23584369)
- Wastewater inhibits the reaction [Thyroxine binds to TTR protein] (PMID 31077750)

Effects on cell and tissue processes:
- [Fluorocarbons affects aromatic amino acid metabolic process] which affects the abundance of Thyroxine, in Plasma (PMID 36821578)
- [acetyl methyl tetramethyl tetralin co-treated with Biotin co-treated with Pantothenic Acid co-treated with Dexamethasone co-treated with INS1 protein co-treated with 1-Methyl-3-isobutylxanthine co-treated with Thyroxine co-treated with TF protein] results in increased cell population proliferation, in Adipocytes, Cells, Cultured (PMID 34323617)
- [acetyl methyl tetramethyl tetralin co-treated with Biotin co-treated with Pantothenic Acid co-treated with Dexamethasone co-treated with INS1 protein co-treated with 1-Methyl-3-isobutylxanthine co-treated with Thyroxine co-treated with TF protein] affects cellular lipid metabolic process, in Adipocytes, Cells, Cultured (PMID 34323617)
